Fin morphogenesis enabled by col9a1c Drer
Organism: Danio rerio
Type: Gene Ontology causal activity model
Gene products: col9a1c

Activities:
1. activity of col9a1c [PMID 34537221]
   is causally upstream of or within caudal fin development [PMID 34537221]